Compound: Fluorene
KEGG compound C07715
Also called: Diphenylenemethane; 2,2'-Methylenebiphenyl

Properties:
Formula: C13H10
Exact mass: 166.0783
Mol weight: 166.22

Reactions:
Fluorene + Oxygen + NADH + H+ <=> Fluoren-9-ol + NAD+ + H2O (R05422, EC 1.14.12.12, 1.14.12.-)
Fluorene + Oxygen + NADH + H+ <=> (+)-(3S,4R)-cis-3,4-Dihydroxy-3,4-dihydrofluorene + NAD+ (R05423, EC 1.14.12.12)
Fluorene + Oxygen + 2 H+ <=> 3,4-Dihydroxyfluorene (R05541)
Fluorene + Oxygen + 2 H+ <=> 1,2-Dihydroxyfluorene (R05542)

Pathways:
Polycyclic aromatic hydrocarbon degradation (map00624)
Metabolic pathways (map01100)
Microbial metabolism in diverse environments (map01120)

Cross-references:
CAS: 86-73-7
PubChem: 9917
PDB-CCD: 9FL[PDBj]
NIKKAJI: J3.895D
